VO-OHpic
Mus musculus, Comparative Toxicogenomics Database, MeSH C000600334

Effects on cell and tissue processes:
- VO-OHpic promotes the reaction [[PNPLA2 gene mutant form results in increased response to hydrostatic pressure] which results in increased activation of protein kinase B activity], in Heart (PMID 35218467)
- VO-OHpic promotes the reaction [[PNPLA2 gene mutant form results in increased response to hydrostatic pressure] which results in increased positive regulation of apoptotic process], in Myocytes, Cardiac (PMID 35218467)
- VO-OHpic promotes the reaction [[PNPLA2 gene mutant form results in increased response to hydrostatic pressure] which results in increased positive regulation of proteasomal protein catabolic process], in Heart (PMID 35218467)
- VO-OHpic promotes the reaction [[PNPLA2 gene mutant form results in increased response to hydrostatic pressure] which results in decreased expression of PTEN protein], in Heart (PMID 35218467)
- VO-OHpic promotes the reaction [[PNPLA2 gene mutant form results in increased response to hydrostatic pressure] which results in decreased lipidation of MAP1LC3B protein], in Heart (PMID 35218467)
- VO-OHpic promotes the reaction [[PNPLA2 gene mutant form results in increased response to hydrostatic pressure] which results in increased abundance of Superoxides], in Heart (PMID 35218467)
